Addition of fucose in alpha 1-3 linkage: reactions of human microbiome metabolites

Source: MiMeDB, the Microbial Metabolites Database

Reactions (main precursor => main product):
GDP-beta-L-fucose => Guanosine diphosphate; enzyme: Alpha-(1,3)-fucosyltransferase FucT; found in 1 microbe, among them Helicobacter pylori; source RHEA